# TYROBP
Organism: Homo sapiens
Protein name: TYRO protein tyrosine kinase-binding protein

Receptors in cell-cell communication lists:
TREM1 (Triggering receptor expressed on myeloid cells 1): listed by Cellinker (via LIANA), LRdb, NicheNet v2; PMID 18192027
SEMA6D (Semaphorin-6D): listed by Baccin 2019 (via LIANA), OmniPath ligrecextra; most lists have ligand and receptor the other way round
CD44 (CD44 antigen): listed by OmniPath ligrecextra
KLRD1 (Natural killer cells antigen CD94): listed by NicheNet v2